MNXR172666: arylsulfatase (type I)

Reaction: 2 H(+) (MNXM1) + 4-nitrophenol (MNXM526) + sulfate (MNXM58) = 4-nitrophenyl sulfate (MNXM2618) + H2O (WATER)
Mass and charge balanced.
Compounds:
- H(+) (MNXM1; mnx:PROTON), H, charge 1, SMILES [H+]
- 4-nitrophenol (MNXM526; chebi:57917), C6H4NO3, charge -1, SMILES O=[N+]([O-])C1=CC=C([O-])C=C1
- sulfate (MNXM58; chebi:16189), O4S, charge -2, SMILES O=S(=O)([O-])[O-]
- 4-nitrophenyl sulfate (MNXM2618; chebi:140994), C6H4NO6S, charge -1, SMILES O=[N+]([O-])C1=CC=C(OS(=O)(=O)[O-])C=C1
- H2O (WATER; mnx:WATER), H2O, charge 0, SMILES [H]O[H]
EC numbers: 3.1.6.1 (arylsulfatase (type I))

The same reaction in each source database:
- SABIO-RK 14854: H2O + 4-Nitrophenyl sulfate = Sulfate + p-Nitrophenol
